Pathway: isopentenyl diphosphate biosynthesis via DXP pathway
Organism: Geobacter metallireducens (strain ATCC 53774 / DSM 7210 / GS-15)

Class: Isoprenoid biosynthesis

Sub-pathway: isopentenyl diphosphate from 1-deoxy-D-xylulose 5-phosphate
Step 1 of 6: 1-deoxy-D-xylulose 5-phosphate reductoisomerase, gene dxr (Gmet_1256), UniProt Q39W82, EC 1.1.1.267
  1-deoxy-D-xylulose 5-phosphate + NADPH + H(+) => 2-C-methyl-D-erythritol 4-phosphate + NADP(+) [RHEA:13717]
  Cofactors: Mg(2+), Mn(2+)
  Function: Catalyzes the NADPH-dependent rearrangement and reduction of 1-deoxy-D-xylulose-5-phosphate (DXP) to 2-C-methyl-D-erythritol 4-phosphate (MEP).
  Evidence for the pathway: by sequence model
Step 2 of 6: 2-C-methyl-D-erythritol 4-phosphate cytidylyltransferase, gene ispD (Gmet_0060), UniProt Q39ZL5, EC 2.7.7.60
  2-C-methyl-D-erythritol 4-phosphate + CTP + H(+) = 4-CDP-2-C-methyl-D-erythritol + diphosphate [RHEA:13429]
  Evidence for the pathway: by sequence model
Step 3 of 6: 4-diphosphocytidyl-2-C-methyl-D-erythritol kinase, gene ispE (Gmet_2849), UniProt Q39RQ7, EC 2.7.1.148
  4-CDP-2-C-methyl-D-erythritol + ATP = 4-CDP-2-C-methyl-D-erythritol 2-phosphate + ADP + H(+) [RHEA:18437]
  Evidence for the pathway: by sequence model
Step 4 of 6: 2-C-methyl-D-erythritol 2,4-cyclodiphosphate synthase, gene ispF (Gmet_0059), UniProt Q39ZL6, EC 4.6.1.12
  4-CDP-2-C-methyl-D-erythritol 2-phosphate = 2-C-methyl-D-erythritol 2,4-cyclic diphosphate + CMP [RHEA:23864]
  Cofactors: a divalent metal cation
  Function: Involved in the biosynthesis of isopentenyl diphosphate (IPP) and dimethylallyl diphosphate (DMAPP), two major building blocks of isoprenoid compounds. Catalyzes the conversion of 4-diphosphocytidyl-2-C-methyl-D-erythritol 2-phosphate (CDP-ME2P) to 2-C-methyl-D-erythritol 2,4-cyclodiphosphate (ME-CPP) with a corresponding release of cytidine 5-monophosphate (CMP).
  Evidence for the pathway: by sequence model
Step 6 of 6: 4-hydroxy-3-methylbut-2-enyl diphosphate reductase, gene ispH (Gmet_0866), UniProt Q39XB6, EC 1.17.7.4
  isopentenyl diphosphate + 2 oxidized [2Fe-2S]-[ferredoxin] + H2O = (2E)-4-hydroxy-3-methylbut-2-enyl diphosphate + 2 reduced [2Fe-2S]-[ferredoxin] + 2 H(+) [RHEA:24488]
  dimethylallyl diphosphate + 2 oxidized [2Fe-2S]-[ferredoxin] + H2O = (2E)-4-hydroxy-3-methylbut-2-enyl diphosphate + 2 reduced [2Fe-2S]-[ferredoxin] + 2 H(+) [RHEA:24825]
  Cofactors: [4Fe-4S] cluster
  Function: Catalyzes the conversion of 1-hydroxy-2-methyl-2-(E)-butenyl 4-diphosphate (HMBPP) into a mixture of isopentenyl diphosphate (IPP) and dimethylallyl diphosphate (DMAPP). Acts in the terminal step of the DOXP/MEP pathway for isoprenoid precursor biosynthesis.
  Evidence for the pathway: by sequence model
